Pathway figure: The status of Nrf2-based therapeutics: current perspectives and future prospects.
Paper: The status of Nrf2-based therapeutics: current perspectives and future prospects. Irina G. Gazaryan, et al. Neural Regen Res. 2016 Nov;11(11):1708-1711. PMC5204211, F1
Candidate Homo sapiens genes, from OCR of the figure and alias matching: RBX1, MAF, BACH1, CUL3, KEAP1

Caption: Current model of Keap1/Nrf2/ARE pathway activation.Nuclear factor erythroid 2-related factor 2 (Nrf2) is constitutively produced in the cell, however, in the absence of environmental stress, Nrf2 is sequestered in the cytoplasm by binding to an inhibitory protein, Kelch-like ECH associated protein-1 (Keap1), which promotes continuous ubiquitinylation. Keap1 serves as a bridge between Nrf2 and the Cul3-Rbx1 E3 ubiquitin ligase. Electrophilic stress leads to modification of reactive cysteines within Keap1 that induces conformational changes resulting in Nrf2 stabilization. The Nrf2 protein then translocates into the nucleus. There, it forms heterodimers with other transcription regulators, such as small Maf proteins. This binding of the Nrf2-Maf complex to the (antioxidant response elements) antioxidant response elements (AREs) of the ARE-containing genes occurs following the nuclear exit of the Nrf2 repressor BTB domain and CNC homolog 1 (Bach1) to subsequently induce Nrf2-dependent gene expressions. DGR: Double glycine repeat; GST: glutathione S-transferase; HO-1: heme oxygenase 1; NQO1: NAD(P)H:quinone oxidoreductase.
